SPRR2A: innate immunity interactions
Curated in InnateDB. Organism: Homo sapiens.

RNF2 interacts with SPRR2A (physical association). anti bait coimmunoprecipitation, epithelial cell, prostate gland, PMID 24457600; affinity chromatography technology, PMID 24457600